P2ry1 (MGI:MGI:105049)
Organism: Mus musculus
Type: Gene Ontology causal activity model

Annotated activities:
- P2ry1 acts causally upstream of or within positive regulation of monoatomic ion transport [PMID 15914557]
- P2ry1 acts causally upstream of or within obsolete cellular response to organic cyclic compound [PMID 23479225]
Other statements:
- P2ry1 (located in cilium) [PMID 28154160]
- P2ry1 (located in plasma membrane) [PMID 15670583]